PRDM1 (PR domain containing 1, with ZNF domain)
Signalling relations curated in SPIKE. Organism: Homo sapiens.

- Upstream: TP53 activates (+) PRDM1 by transcription regulation. Automated transfer [Riley 2008, PMID 18431400]
- Upstream: STAT3 activates (+) PRDM1 by transcription regulation [Diehl 2008, PMID 18354204]
- Upstream: SPIB inhibits (-) PRDM1 by transcription regulation [Schmidlin 2008, PMID 18552212]
- Upstream: MIR125B1 inhibits (-) PRDM1 by mrna stability [Malumbres 2009, PMID 19047678]
- Downstream: PRDM1 inhibits (-) RASD2 by transcription regulation [Severa 2006, PMID 16849320]
- Interacts with: IRF4 (IP) [PMID 16713569]; SNRPD3 (IP) [PMID 16713569]; TLE2 (IP) [PMID 16713569]; TLE1 (IP) [PMID 16713569]; ATXN1 (IP) [PMID 16713569]